corexit 9500
Homo sapiens, Comparative Toxicogenomics Database, MeSH C470995

Corexit 9500 results in increased activity of protein:
- RXRA (PMID 27131391)
